Metabolic pathway of nitrate (NO3−), nitrite (NO2−), nitric oxide (NO), nitrosamines, nitrosamides, and the effect of vitamin C
Consumption of Nitrate-Rich Beetroot Juice with or without Vitamin C Supplementation Increases the Excretion of Urinary Nitrate, Nitrite, and N-nitroso Compounds in Humans. Julia E. Berends, et al. Int J Mol Sci. 2019 May;20(9):2277. PMC6539140, F1

Metabolic pathway of nitrate (NO3−), nitrite (NO2−), nitric oxide (NO), nitrosamines, nitrosamides, and the effect of vitamin C. Nitric oxide (NO) is mainly responsible for the physiological effects of beetroot juice (BRJ). The body uses arginine (C6H14N4O2) as a source to form NO, and for this reaction oxygen is needed. However, NO can also be formed after intake of nitrate-rich products such as BRJ. Ingested nitrate (NO3−) will be partly reduced to nitrite (NO2−) by microflora in the oral cavity. In oxygen-poor environments nitrate and nitrite can be reduced into NO. NO can also be oxidized back into nitrate and nitrite which are water soluble and can therefore be excreted in urine. Under acidic conditions, such as in the human stomach, nitrite will react with the H+ and will form HNO2 (nitrous acid). Also in the stomach, two molecules HNO2 can form N2O3 (dinitrogen trioxide), by proton catalysis. N2O3 plays a role in the N-nitrosation rate. Increasing the amount of nitrate will therefore lead to an increase in the N-nitrosation rate. Subsequently, HNO2 can react with amides to form nitrosamides (HN2O2), and N2O3 can react with amines to form nitrosamines (H2N2O). Both nitrosamides and nitrosamines are N-nitroso compounds and potentially carcinogenic. Vitamin C (C6H8O6) can inhibit the nitrosation process, because it reacts faster than the amine with N2O3. Vitamin C reduces 2HNO2 to NO, and is itself oxidized to dehydroascorbic acid. This will reduce the amount of N-nitroso compounds that can be formed.
